Type: synthetic organic

Targets:
1. δ receptor [OPRD1] (antagonist; pKi 6.8; human; PMID 30608693)
2. κ receptor [OPRK1] (antagonist; pKi 8.3; human; PMID 30608693)
3. μ receptor [OPRM1] (antagonist; pKi 9.4; human; PMID 30608693)

Ligand: NFP